Pathway: UMP biosynthesis via salvage pathway
Organism: Aliivibrio fischeri (strain ATCC 700601 / ES114) (Vibrio fischeri)

Class: Pyrimidine metabolism

Sub-pathway: UMP from uridine
Step 1 of 1: Uridine kinase, gene udk (VF_1752), UniProt Q5E3Z9, EC 2.7.1.48
  uridine + ATP = UMP + ADP + H(+) [RHEA:16825]
  cytidine + ATP = CMP + ADP + H(+) [RHEA:24674]
  Location: Cytoplasm
  Evidence for the pathway: by sequence model
